Pathway: UDP-N-acetyl-alpha-D-glucosamine biosynthesis
Organism: Wigglesworthia glossinidia brevipalpis

Class: Nucleotide-sugar biosynthesis

Sub-pathway: N-acetyl-alpha-D-glucosamine 1-phosphate from alpha-D-glucosamine 6-phosphate (route II)
Step 2 of 2: Bifunctional protein GlmU, gene glmU (WIGBR0100), UniProt Q8D3J1, EC 2.7.7.23, 2.3.1.157
  alpha-D-glucosamine 1-phosphate + acetyl-CoA = N-acetyl-alpha-D-glucosamine 1-phosphate + CoA + H(+) [RHEA:13725]
  N-acetyl-alpha-D-glucosamine 1-phosphate + UTP + H(+) = UDP-N-acetyl-alpha-D-glucosamine + diphosphate [RHEA:13509]
  Cofactors: Mg(2+)
  Location: Cytoplasm
  Function: Catalyzes the last two sequential reactions in the de novo biosynthetic pathway for UDP-N-acetylglucosamine (UDP-GlcNAc). The C-terminal domain catalyzes the transfer of acetyl group from acetyl coenzyme A to glucosamine-1-phosphate (GlcN-1-P) to produce N-acetylglucosamine-1-phosphate (GlcNAc-1-P), which is converted into UDP-GlcNAc by the transfer of uridine 5-monophosphate (from uridine 5-triphosphate), a reaction catalyzed by the N-terminal domain.
  Evidence for the pathway: by sequence model

Sub-pathway: UDP-N-acetyl-alpha-D-glucosamine from N-acetyl-alpha-D-glucosamine 1-phosphate
Step 1 of 1: Bifunctional protein GlmU, gene glmU (WIGBR0100), UniProt Q8D3J1, EC 2.7.7.23, 2.3.1.157
  alpha-D-glucosamine 1-phosphate + acetyl-CoA = N-acetyl-alpha-D-glucosamine 1-phosphate + CoA + H(+) [RHEA:13725]
  N-acetyl-alpha-D-glucosamine 1-phosphate + UTP + H(+) = UDP-N-acetyl-alpha-D-glucosamine + diphosphate [RHEA:13509]
  Cofactors: Mg(2+)
  Location: Cytoplasm
  Function: Catalyzes the last two sequential reactions in the de novo biosynthetic pathway for UDP-N-acetylglucosamine (UDP-GlcNAc). The C-terminal domain catalyzes the transfer of acetyl group from acetyl coenzyme A to glucosamine-1-phosphate (GlcN-1-P) to produce N-acetylglucosamine-1-phosphate (GlcNAc-1-P), which is converted into UDP-GlcNAc by the transfer of uridine 5-monophosphate (from uridine 5-triphosphate), a reaction catalyzed by the N-terminal domain.
  Evidence for the pathway: by sequence model
